# GNAS (GNAS complex locus)

Organism: Homo sapiens
Source: PhosphoSitePlus regulatory sites

Modified sites with a known effect (1):
- K28 acetylation: EANKKIEkQLQKDKQ | function: molecular association, regulation; intracellular localization | process: carcinogenesis, induced | protein binding: STAT3 (induced) | note: mediates its cytoplasm translocation | PMID 35344606

Protein type: G protein; G protein, heterotrimeric; G protein, heterotrimeric alpha G(s); Membrane protein, peripheral; Oncoprotein; Vesicle
UniProt: P63092
